Enzyme: TRIM62
Organism: Homo sapiens
Modification: polyubiquitination
Protein name: E3 ubiquitin-protein ligase TRIM62

Substrates and sites (the sources may list a subunit or partner of the modifying enzyme):
1. CARD9: Lys125 [SIGNOR; PMID 26488816]